Organism: Homo sapiens
Source: UniProt family, family

Members (14):
- SLC2A1, SLC2A10, SLC2A11, SLC2A12, SLC2A13, SLC2A14, SLC2A2, SLC2A3, SLC2A4, SLC2A5, SLC2A6, SLC2A7, SLC2A8, SLC2A9

Category: Major facilitator superfamily, Sugar transporter (TC 2.A.1.1)